MNXR192661: D-Glucose 1-phosphate exchange

Reaction: D-glucopyranose 1-phosphate [side 1] = D-glucopyranose 1-phosphate [side 2]
Mass and charge balanced. Transport between compartments.
Compounds:
- D-glucopyranose 1-phosphate (MNXM1364212; chebi:57629), C6H11O9P, charge -2, SMILES O=P([O-])([O-])OC1O[C@H](CO)[C@@H](O)[C@H](O)[C@H]1O

The same reaction in each source database:
- BiGG EX_g1p_e (D-Glucose 1-phosphate exchange): D-Glucose 1-phosphate [model boundary] = D-Glucose 1-phosphate [extracellular]
- BiGG G1Ptex (D-glucose 1-phosphate transport via diffusion): D-Glucose 1-phosphate [periplasm] = D-Glucose 1-phosphate [extracellular]
